Data on one enzyme class from the literature (BRENDA) (part 6 of 7)

Variants:
- JMJD2A knockout or overexpression in Hep-3B cells. Construction of JMJD2ADELTA mutant. A 39KD JMJD2A transcript, JMJD2ADELTA, is significantly increased in JMJD2A or miR372 overexpressing Hep3B cell line; Homo sapiens [An 2017]
- Jmjd2b knockdown by siRNA, leading to induction of p53 via activation of the DNA damage response pathway. p53 Inhibition significantly restored the clonogenic potential of AGS and HeLa cells treated with JMJD2B siRNA. Increased apoptosis in BGC-823 and HeLa cells but not AGS cells with JMJD2B siRNA knockdown. AGS cells are arrested at the G1 phase, but BGC-823 and HeLa cells are arrested at the S phase; Homo sapiens [Li 2011]
- a JMJ706 loss-of-function mutation affects floral organogenesis, construction of knockout mutants that show altered content and ratios of methylated histone H3K9, overview; Oryza sativa [Sun 2008]
- construction of Jmjd2c knockout embryonic stem cells by RNAi assay, Jmjd2c depletion leads to embryonic stem cell differentiation, which is accompanied by a reduction in the expression of embryonic stem cell-specific genes and an induction of lineage marker genes. The same mutations that disrupt the in vitro Oct4/DNA interactions also abolished the enhancer activities. Knockdown of Jmjd1a does not appreciably affect Jmjd2c and vice versa; Mus musculus [Loh 2007]
- construction of transgenic lines carrying a UASGAL4-CG15835-Flag construct, where expression of dJMJD2(1)/CG15835 is under the control of the yeast activator GAL4, allowing its overexpression upon crossing with lines expressing GAL4. Overexpression of CG15835 results in spreading of HP1 into euchromatin and a strong decrease on the levels of H3K9me3 and H3K36me3; Drosophila melanogaster [Lloret-Llinares 2008]
- enzyme engineering and swapping of the C-terminus region containing the distal Tudor domain between isozymes KDM4C and KDM4A, construction of diverse chimeric enzyme mutants, overview. Chimera5, which encodes the first 934 amino acids of KDM4C fused with the last 129 amino acid containing the distal Tudor domain of KDM4A, is excluded from mitotic chromatin. On the other hand, chimera6 that encodes the first 954 amino acids of KDM4A fused to 101 amino acids of KDM4C, which includes its distal Tudor domain, remains excluded from chromatin. The C-terminus of KDM4C containing the distal Tudor domain is essential but not sufficient for its mitotic chromatin localization; Homo sapiens [Kupershmit 2014]
- enzyme engineering and swapping of the C-terminus region containing the distal Tudor domain between isozymes KDM4C and KDM4A, construction of diverse chimeric enzyme mutants, overview. Chimera5, which encodes the first 934 amino acids of KDM4C fused with the last 129 amino acid containing the distal Tudor domain of KDM4A, is excluded from mitotic chromatin. On the other hand, chimera6 that encodes the first 954 amino acids of KDM4A fused to 101 amino acids of KDM4C, which includes its distal Tudor domain, remains excluded from chromatin. The C-terminus of KDM4C containing the distal Tudor domain is essential but not sufficient for its mitotic chromatin localization. EGFP-KDM4CRDTF/DNLY mutant is excluded from mitotic chromatin. For isozyme knockout, U2OS cells are transfected with KDM4B-C siRNA sequences; Homo sapiens [Kupershmit 2014]
- enzyme knockout by expression of siRNA targeting JMJD2B in 3T3-L1 preadipocytes; Homo sapiens [Jang 2017]
- expression profiling of C2C12 cells following transfection with siRNAs against both isoforms of JMJD2A, transfected C2C12 cells with siRNAs that target exon 9 or exon 10 (sie9 and sie10) are maintained in proliferation medium for 24 h before shifting them to differentiation medium for 36 hours. The siRNAs do not affect JMJD2B and JMJD2C mRNA. Genes Actc1, Tnni1, Ttn, Myog, and Ckm, are considered as deregulated upon JMJD2A knockdown, as compared to a control siRNA; Homo sapiens [Verrier 2011b]
- generation of Jmjd2b-knockdown (kd) NE-4C cells. Jmjd2b-kd can inhibit the Notch1, IL-1beta, and IL-2 genes by recruiting repressive H3K9me3 to their promoter. attenuation of Jmjd2b by si RNA, increases expression of Jmjd3, the H3K27me3 demethylase, and of Ccl2, overview. Jmjd2b attenuation inhibits the gene expression of p65, inducible nitric oxide synthase, B cell lymphoma 2, and transforming growth factor beta in Jmjd2b-kd NE-4C cells; Mus musculus [Das 2013]
- generation of Kdm3b knockout (Kdm3bKO) mice, phenotype, overview. female Kdm3bKO mice exhibit a severely impaired reproductive function, knockout of Kdm3b increases the levels of H3K9me1, H3K9me2 and H3K9me3 in the ovary and uterus. Knockout of Kdm3b in female mice prolonges their estrous cycles and reduces their ovulation capacity and fertilization efficiency; Mus musculus [Liu 2015]
- generation of conditional Jmjd2a/Kdm4a, Jmjd2b/Kdm4b and Jmjd2c/Kdm4c/Gasc1 single, double and triple knockout mouse embryonic stem cells (ESCs). While individual Jmjd2 family members are dispensable for ESC maintenance and embryogenesis, combined deficiency for specifically Jmjd2a and Jmjd2c leads to early embryonic lethality and impaired ESC self-renewal, with spontaneous differentiation towards primitive endoderm under permissive culture conditions. Increased H3K9me3 levels in knockout ESCs compromise the expression of several Jmjd2a/c targets, including genes that are important for ESC self-renewal. Thus, continual removal of H3K9 promoter methylation by Jmjd2 demethylases represents a novel mechanism ensuring transcriptional competence and stability of the pluripotent cell identity. Phenotypes, overview; Mus musculus [Pedersen 2016]
- generation of the truncated enzyme variant KDM4A1?359; Homo sapiens [Hancock 2017]
- mutant and truncated forms of JMJD2b densely occupy the nucleolar compartment of fibroblasts. The PHD Zn-fingers and Tudor domains are removed in truncated JMJD2b. Nuclear patterns of full-length JMJD2b in comparison with truncated and mutated forms of JMJD2b, overview; Mus musculus [Bartova 2011]
- mutation of R2, Q5, and D555 lead to enzyme inactivation; Homo sapiens [Marmorstein 2009a]
- mutations of the G12-G13 motif abrogating H3K9me3 demethylation by JMJD2A. Introduction of a di-glycine motif at the +3 to +4 positions of the H3K27 sequence, a site which shares sequence homology with the H3K9 sequence, enables JMJD2A to efficiently demethylate H3K27me3, cf. EC 1.14.11.68; Homo sapiens [Marmorstein 2009b]
- overexpression of JmjD2A in fibroblasts specifically depletes H3K9me3 and H3K36me3; Gallus gallus [Strobl-Mazzulla 2010b]
- overexpression of JmjD2A in fibroblasts specifically depletes H3K9me3 and H3K36me3. Loss of JmjD2A by knockdown leads to depletion of neural crest specifier genes, but causes no significant changes in the expression of several neural tube, ectodermal, neural plate, and border genes, or in markers of proliferation and apoptosis, overview; Gallus gallus [Strobl-Mazzulla 2010a]
- siRNA induced enzyme knockdown causes a decrease in the level of H3K9me3 at the promoters of ERalpha targets TFF1 and EBAG9; Homo sapiens [Shi 2011]
- siRNA silencing of DELTAN-JMJD2A results in drastic impairment of MHC expression and myotube formation, the Myog promoter is a specific target of DElTAN-JMJD2A. Genome-wide expression profiling and exon-specific siRNA knockdown indicate that, in contrast to the full-length protein, N-terminal demethylase domainis necessary for myotube formation and muscle-specific gene expression; Homo sapiens [Verrier 2011a]
- targeted disruption of KDM4D, a testis-enriched tridemethylase of H3K9. Kdm4d-null mice are viable and fertile and do not show any obvious phenotype, but H3K9me3 accumulates significantly in Kdm4d-null round spermatids, and the distribution of methylated H3K9 in germ cells is dramatically changed, overview. Lack of expression of Kdm4d in spermatogonia is consistent with lack of expression of Kdm4d in germline stem cells; Mus musculus [Iwamori 2011]
- the kdmA mutant shows a significant increase in H3K36me3 during primary metabolism at the aflR and ipnA locus and some slightly higher levels at the aptA genes, the mutant has reduced levels of sterigmatocystin compared to wild-type, mutant phenotype, overview. Deletion of kdmA in Aspergillus nidulans produces both positive and negative changes in transcriptional readouts and the number of affected genes is different under different conditions. KdmA deletion alters expression pattern of secondary metabolism cluster genes in secondary metabolism phase, analysis of the heat map for mean expression of previously annotated secondary metabolism clusters. Deletion of kdmA causes light lethality and sensitivity to oxidative stress during vegetative growth; Aspergillus nidulans [Gacek-Matthews 2015]
- D191A (site-directed mutagenesis, the mutant shows about 95%reduced activity with H3K9me3 compared to wild-type, and no activity with H3K36me3); Homo sapiens [Couture 2007]
- G133A (site-directed mutagenesis, the mutation in the catalytic domain abrogates enzyme activity); Gallus gallus [Strobl-Mazzulla 2010b]
- G138A (site-directed mutagenesis, the mutation in the catalytic domain abrogates enzyme activity); Gallus gallus [Strobl-Mazzulla 2010b]
- G165A (site-directed mutagenesis, the mutation in the catalytic domain abrogates enzyme activity); Gallus gallus [Strobl-Mazzulla 2010b]
- G170A (site-directed mutagenesis, the mutation in the catalytic domain abrogates enzyme activity); Gallus gallus [Strobl-Mazzulla 2010b]
- H188A (inactive); Homo sapiens [Klose 2006]
- H188A/E190A (site-directed mutagenesis, inactive mutant); Homo sapiens [Bavetsias 2016]
- H195A (site-directed mutagenesis, mutation of an Fe2+ binding residue, abolishes demethylase activity of dJMJD2(1)/CG15835); Drosophila melanogaster [Lloret-Llinares 2008]
- I71L (KDM4E mutant, no demethylation of H3K9me2, but the mutant demethylates H3K9me3 to H3K9me2 and H3K9me1 in a similar manner to wild-type KDM4A); Homo sapiens [Hillringhaus 2011a]
- I87K (KDM4E mutant, no demethylation of H3K9me2, but the mutant demethylates H3K9me3 to H3K9me2 and H3K9me1 in a similar manner to wild-type KDM4A); Homo sapiens [Hillringhaus 2011a]
- N202M (site-directed mutagenesis, a KDM4D demethylase-dead mutant, that binds RNA like the wild-type enzyme); Homo sapiens [Zoabi 2014]
- N290A (site-directed mutagenesis, the mutant shows no activity with H3K36me3 and almost no activity with H3K9me3); Homo sapiens [Couture 2007]
- N290D (site-directed mutagenesis, the mutant shows about 98%reduced activity with H3K9me3 compared to wild-type, and no activity with H3K36me3); Homo sapiens [Couture 2007]
- N86H (KDM4E mutant, no demethylation of H3K9me2, but the mutant demethylates H3K9me3 to H3K9me2 and H3K9me1 in a similar manner to wild-type KDM4A); Homo sapiens [Hillringhaus 2011a]
- Q88K (KDM4E mutant, the mutant shows demethylation of H3K9me2, and the mutant demethylates H3K9me3 to H3K9me2 and H3K9me1 in a similar manner to wild-type KDM4A); Homo sapiens [Hillringhaus 2011a]
- R309G (KDM4E mutant, poor demethylation of H3K9me2, but the mutant demethylates H3K9me3 to H3K9me2 and H3K9me1 in a similar manner to wild-type KDM4A); Homo sapiens [Hillringhaus 2011a]
- R919D (site-directed mutagenesis, the mutant is not associated with mitotic chromatin in contrast to the wild-type enzyme); Homo sapiens [Kupershmit 2014]
- S198M (site-directed mutagenesis, a KDM4C demethylase dead mutant); Homo sapiens [Kupershmit 2014]
- S288A (mutations of the residues comprising the methylammonium-binding pocket abrogate demethylation by JMJD2A, with the exception of an S288A substitution, which augments activity, particularly toward H3K9me2); Homo sapiens [Couture 2007]
- S288A (site-directed mutagenesis, the JMJD2A S2888A mutant demonstrates an approximately 12fold increase in H3K9me2 specificity compared to the native enzyme, whereas the converse A291S mutant in JMJD2D reduces H3K9me2 specificity approximately fivefold); Homo sapiens [Marmorstein 2009b]
- S288N (site-directed mutagenesis, the mutation in the catalytic domain abrogates enzyme activity); Gallus gallus [Strobl-Mazzulla 2010b]
- T289B (site-directed mutagenesis, the mutation in the catalytic domain abrogates enzyme activity); Gallus gallus [Strobl-Mazzulla 2010b]
- Y175F (site-directed mutagenesis, the mutant shows about 90%reduced activity with H3K9me3 compared to wild-type, and no activity with H3K36me3); Homo sapiens [Couture 2007]
- Y177F (site-directed mutagenesis, the mutant shows about 90%reduced activity with H3K9me3 compared to wild-type, and no activity with H3K36me3); Homo sapiens [Couture 2007]

Subunits:
- histone demethylase familiy enzymes domain structure comparisons, overview; Drosophila melanogaster [Lorbeck 2009]
- x * 57000, Flag-tagged enzyme, SDS-PAGE; Drosophila melanogaster [Tsurumi 2013]

pH optimum:
- 7.2 (assay at); Homo sapiens [Chen 2007]
- 7.3 (assay at); Homo sapiens [Zoabi 2014, Couture 2007]
- 7.5 (assay at); Homo sapiens [Hancock 2017, Morera 2016, Bavetsias 2016, Ponnaluri 2009b]
- 8 (assay at); Homo sapiens [Li 2009]

Temperature optimum:
- 22 °C (assay at); Homo sapiens [Ponnaluri 2009b]
- 22 °C (assay at room temperature); Homo sapiens [Bavetsias 2016]
- 37 °C (assay at); Homo sapiens [Hancock 2017, Morera 2016, Zoabi 2014, Li 2009, Couture 2007]

Stability:
- the molecular chaperon Hsp90 interacts with and stabilizes KDM4B protein; Homo sapiens [Ipenberg 2013]

Crystal structure:
- crystal structure determinations of JMJD2A in complex with histone H3 peptides bearing different methylated forms of K9 and K36; Homo sapiens [Marmorstein 2009b]
- crystal structures of LSD1/Co-REST complexes bound to histone H3 peptides. LSD1/Co-REST-C complex co-crystallized with a 20-residue histone H3 peptide inhibitor in which Lys4 is mutated to a methionine. Cocrystallization of the enzyme with a suicide inhibitor consisting of a 21-residue histone H3 peptide in which K4 is modified by an N-methylpropargylgroup. Complex structure analysis, overview; Homo sapiens [Marmorstein 2009a]
- purified JMJD2A catalytic domain in complex with H3K9me3, H3K36me2 and H3K36me3 peptides, vapor diffusion method, from 0.2 M sodium/potassium phosphate, pH 6.5, and 20% w/v PEG 3350, at 4°C, and by microseeding from 12% w/v PEG monomethyl ether 5000 and 0.1 M HEPES, pH 7.0, X-ray diffraction structure determination and analysis at 2.05-2.30 A resolution; Homo sapiens [Couture 2007]
- purified recombinant detagged enzyme in apo form and in complex with several inhibitors, hanging drop vapor diffusion method, mixing of 0.0015 ml of 7 mg/ml protein solution with 0.0015 ml of reservoir solution containing 2-16% w/v PEG 4000 and 0.1 M BTP, pH 7.5, and equilibration against 0.8 ml, 18°C, 1 week, the crystals are then soaked by addition of 750 nL of ligand solution at 10-200 mM in DMSO directly to the crystallizatin drops, followed by 4-48 h incubation at 18°C, X-ray diffraction structure determination and analysis; Homo sapiens [Bavetsias 2016]
- purified recombinant enzyme in complex with inhibitor, sitting drop vapor diffusion method, mixing of 10 mg/ml protein and 2.5 mM 2,4-pyridinedicarboxylic acid with well solution, containing 20% v/v PEG 3350, 0.1 M sodium citrate, pH 5.5, and 2 mM NiCl2, in a 2:1 ratio, 4°C, X-ray diffraction structure determination and analysis at 2.1 A resolution. The zinc-binding site in KDM4E is disordered possibly due to loss of zinc in the crystallization process; Homo sapiens [Hillringhaus 2011b]
- purified recombinant enzyme in complex with inhibitor, sitting drop vapor diffusion method, mixing of 7 mg/ml protein and 2 mM N-oxalylglycine with well solution, containing 25% v/v PEG 3350, 0.2 M sodium nitrate, 0.1 M bis-tris propane, pH 6.5, 5% v/v ethylene glycol, 0.01 M NiCl2, in a 2:1 ratio, 4°C, X-ray diffraction structure determination and analysis at 2.55 A resolution; Homo sapiens [Hillringhaus 2011b]
- purified recombinant enzyme in complex with substrate peptides, by vapour diffusion at 4°C from 0.1 M citrate, pH 5.5, 20% PEG 3350 and 4 mM NiCl2, X-ray diffraction structure determination and analysis; Homo sapiens [Ng 2007b]
- purified recombinant KDM4C, sitting drop vapor diffusion method, mixing of 7 mg/ml protein with 2 mM N-oxalylglycine with well solution, containing 25% v/v PEG 3350, 0.2 M sodium nitrate, 0.1 M Bis tris propane, pH 6.5, 5% v/v ethylene glycol, 0.01 M NiCl2, in a 2:1 ratio, 4°C, X-ray diffraction structure determination and analysis at 2.55 A resolution; Homo sapiens [Hillringhaus 2011a]
- structures of JMJD2A-Ni(II)-Zn(II) inhibitor complexes bound to tri-, di- and monomethyl forms of histone 3 lysine 9 and the trimethyl form of histone 3 lysine 36. The structures reveal a lysyl-binding pocket in which substrates are bound in distinct bent conformations involving the Zn-binding site. The mechansim for achieving methylation state selectivity involves the orientation of the substrate methyl groups towards a ferryl intermediate; Homo sapiens [Ng 2007a]

Cloning:
- expressed in Escherichia coli BL21(DE3) cells; Homo sapiens [Zoabi 2014]
- expressed in NIH-3T3 cells and early mouse embryos; Homo sapiens [Jeong 2011]
- expressed in Sf9 insect cells; Homo sapiens [Tan 2011]
- expression of full-length GFP-tagged JMJD2b-GFP-1086 and truncated JMJD2b forms in mouse fibroblasts and in Escherichia coli strain DH5alpha; Mus musculus [Bartova 2011]
- expression of functional doxycycline-inducible EGFP-KDM4B in U2-OSTetON cell line; Homo sapiens [Ipenberg 2013]
- expression of GFP-tagged JmjD2A under the control beta-actin promoter in chicken fibroblasts; Gallus gallus [Strobl-Mazzulla 2010a]
- expression of N-terminally His-tagged KDM4A in Escherichia coli; Homo sapiens [Hillringhaus 2011a]
- expression of N-terminally His-tagged KDM4B in Escherichia coli; Homo sapiens [Hillringhaus 2011a]
- expression of N-terminally His-tagged KDM4C in Escherichia coli; Homo sapiens [Hillringhaus 2011a]
- expression of N-terminally His-tagged KDM4D in Escherichia coli; Homo sapiens [Hillringhaus 2011a]
- expression of N-terminally His-tagged KDM4E in Escherichia coli; Homo sapiens [Hillringhaus 2011a]
- gene CG15835 or Kdm4A, sequence comparisons, recombinant overexpression of FLAG-tagged wild-type and mutant enzymes in S2 cells; Drosophila melanogaster [Lloret-Llinares 2008]
- gene CG33182, sequence comparisons, recombinant overexpression of FLAG-tagged enzyme in S2 cells; Drosophila melanogaster [Lloret-Llinares 2008]
- gene JMJ706, DNA and amino acid sequence determination and analysis, phylogenetic analysis, expression as GST-fusion protein; Oryza sativa [Sun 2008]
- gene KDM4A, DNA and amino acid sequence determination and analysis, quantitative PCR expression analysis and sequence comparisons; Drosophila melanogaster [Lorbeck 2009]
- gene KDM4A, phylogenetic analysis, recombinant expression of N-terminally His-tagged KDM4A catalytic domain in Escherichia coli; Homo sapiens [Hillringhaus 2011b]
- gene KDM4A, real-time RT-PCR enzyme expression analysis; Homo sapiens [An 2017]
- gene KDM4A, recombinant expression of EGFP-tagged full-length and truncated enzymes versions in U2-O2 cells; Homo sapiens [Kupershmit 2014]
- gene KDM4A, recombinant expression of FLAG-tagged JMJD2A in Spodoptera frugiperda Sf9 cells; Homo sapiens [Li 2009]
- gene KDM4A, recombinant expression of GFP-tagged enzyme-deficient mutant and of point mutants in fibroblasts; Gallus gallus [Strobl-Mazzulla 2010b]
- gene KDM4A, recombinant expression of GST-tagged enzyme in Escherichia coli strain BL21(DE3); Homo sapiens [Ponnaluri 2009b]
- gene KDM4A, recombinant expression of His-tagged enzyme in Escherichia coli strain Rosetta 2 (DE3); Homo sapiens [Couture 2007]
- gene KDM4A, recombinant expression of His-tagged KDM4A residues 1-359 in Escherichia coli strain BL21 Codon-Plus-Ril from plasmid pNIC28-Bsa4; Homo sapiens [Morera 2016]
- gene KDM4A, recombinant expression of N-terminally FLAG-tagged wild-type KDM4A or KDM4A H188A variant in U2OS cells and in HeLa cells, quantitative RT-PCR enzyme expression analysis, recombinant expression of N-terminally His6-tagged truncated KDM4A1-359 in Escherichia coli BL21(DE3); Homo sapiens [Hancock 2017]
- gene KDM4A, recombinant expression of N-terminally His-tagged enzyme in Escherichia coli; Homo sapiens [Ng 2007b]
- gene KDM4A, recombinant overexpression in U2O2 cells, recombinant expression of N-terminally FLAG-tagged KDM4A or KDM4A mutant H188A in HeLa cells, recombinant expression of N-terminally His6-tagged truncated KDM4A1-359 in Escherichia coli strain BL21(DE3); Homo sapiens [Hancock 2017]
- gene KDM4A, short isoform of JMJD2A, DELTAN-JMJD2A, expression analysis, expression profiling of C2C12 cells, overview. DELTAN1-JMJD2A and DELTAN2-JMJD2A mRNAs are expressed at about 20% of the amount of the full-length mRNAs; Homo sapiens [Verrier 2011b]
- gene KDM4A, transient recombinant overexpression in RPE cells; Homo sapiens [Black 2013]
- gene KDM4A/Jmjd2a, the loci encoding Jmjd2a and Jmjd2c are both located on chromosome 4 about 40 MB apart and are thus expected to co-segregate with a frequency related to the rate of meiotic recombination; Mus musculus [Pedersen 2016]
- gene KDM4B or Jmjd2b, real-time quantitative PCR expression analysis; Homo sapiens [Li 2011]
- gene KDM4B, phylogenetic analysis, recombinant expression of N-terminally His-tagged KDM4B catalytic domain in Escherichia coli; Homo sapiens [Hillringhaus 2011b]
- gene KDM4B, quantitative real-time PCR enzyme expression analysis; Homo sapiens [Jang 2017]
- gene KDM4B, quantitative real-time RT-PCR expression analysis; Mus musculus [Das 2013]
- gene KDM4B, recombinant expression of GST-tagged enzyme in Escherichia coli strain BL21(DE3); Homo sapiens [Ponnaluri 2009b]
- gene KDM4B, recombinant isozyme expression in U2OS-TetON stable cell line that conditionally expresses the fusion protein EGFP-KDM4B; Homo sapiens [Kupershmit 2014]
- gene KDM4C, cloning of the Jmjd2c intronic DNA containing these Oct4-binding sites upstream of or downstream from a luciferase reporter to test for enhancer activity, robust enhancer activity is observed when the constructs is transfected into embryonic stem cells, real-time PCR expression analysis; Mus musculus [Loh 2007]
- gene KDM4C, phylogenetic analysis, recombinant expression of N-terminally His-tagged KDM4C catalytic domain in Escherichia coli; Homo sapiens [Hillringhaus 2011b]
- gene KDM4C, recombinant expression of GST-tagged enzyme in Escherichia coli strain BL21(DE3); Homo sapiens [Ponnaluri 2009b]
- gene KDM4C, recombinant isozyme expression in U2OS-TetON stable cell line that conditionally expresses the fusion protein EGFP-KDM4C, recombinant expression of EGFP-tagged full-length and truncated, and mutant enzymes versions; Homo sapiens [Kupershmit 2014]
- gene KDM4C/Jmjd2c, the loci encoding Jmjd2a and Jmjd2c are both located on chromosome 4 about 40 MB apart and are thus expected to co-segregate with a frequency related to the rate of meiotic recombination; Mus musculus [Pedersen 2016]
- gene Kdm4d, expression analysis, recombinant expression in HeLa cells, di- and trimethylated H3K9 disappear from KDM4D-positive cells, whereas H3K9me1 were increased by KDM4D expression; Mus musculus [Iwamori 2011]
- gene KDM4D, functional recombinant expression of wild-type and mutant His6-tagged full-length enzyme in Escherichia coli strain BL21(DE3). To establish the U2OS-TetON stable cell line that conditionally expresses myc-KDM4D or EGFP-KDM4D-1H4R-HRK-FL, fragments including the myc-KDM4D or EGFP-KDM4D-1H4R-HRK-FL are subcloned into pTRE2-puro plasmid. The resulting pTRE2-puro-myc-KDM4D and pTRE2-puro-EGFP-KDM4D-1H4R-HRK-FL vectors are transfected into U2OS-Tet-ON cells. REcombinant expression of the His-tagged N-terminus, residues 1.350, of the enzyme, expressing the His-tagged C-terminus of KDM4D proves unsuccessful; Homo sapiens [Zoabi 2014]
- gene KDM4D, phylogenetic analysis, recombinant expression of N-terminally His-tagged KDM4D catalytic domain in Escherichia coli; Homo sapiens [Hillringhaus 2011b]
- gene KDM4E, phylogenetic analysis, recombinant expression of N-terminally His-tagged KDM4E catalytic domain in Escherichia coli; Homo sapiens [Hillringhaus 2011b]
- gene kdmA or AN1060, phylogenetic analysis; Aspergillus nidulans [Gacek-Matthews 2015]
- gene KMD4A, recombinant expression of N-terminally His-tagged KDM4A construct (residues 1-359) in Escherichia coli, recombinant expression of N-terminally GST-tagged enzyme in Spodoptera frugiperda Sf9 cells via baculovirus transfection method; Homo sapiens [Bavetsias 2016]
- JMJD2A-C genes, DNA and amino acid sequence determination and analysis, expression of the GST-tagged isozymes JMJD2A, JMJD2B, and JMJD2C in Escherichia coli strain BL21(DE3); Homo sapiens [Ponnaluri 2009a]
- JMJD2B quantitative real-time PCR expression analysis; Homo sapiens [Toyokawa 2011]
- JMJD2B quantitative RT-PCR expression analysis, overview; Homo sapiens [Yang 2010]
- mouse Jmjd2b is transfected into JMJD2B-depleted MCF-7 cells, with stable transfection of JMJD2B-specific siRNA molecules; Homo sapiens [Shi 2011]
- short isoform of JMJD2A expression analysis, overview; Homo sapiens [Verrier 2011a]

Enzyme: EC 1.14.11.66: [histone H3]-trimethyl-L-lysine9 demethylase.

References:
[Ng 2007a] Ng, S.S.; Kavanagh, K.L.; McDonough, M.A.; Butler, D.; Pilka, E.S.; Lienard, B.M.; Bray, J.E.; Savitsky, P.; Gileadi, O.; von Delft, F.; Rose, N.R.; Offer, J.; Scheinost, J.C.; Borowski, T.; Sundstrom, M.; Schofield, C.J.; Oppermann, U. Crystal structures of histone demethylase JMJD2A reveal basis for substrate specificity (2007), Nature, 448, 87-91.
[Ponnaluri 2009a] Ponnaluri, V.; Vavilala, D.; Putty, S.; Gutheil, W.; Mukherji, M. Identification of non-histone substrates for JMJD2A-C histone demethylases (2009), Biochem. Biophys. Res. Commun., 390, 280-284.
[Marmorstein 2009a] Marmorstein, R.; Trievel, R.C. Histone modifying enzymes: structures, mechanisms, and specificities (2009), Biochim. Biophys. Acta, 1789, 58-68.
[Sun 2008] Sun, Q.; Zhou, D. Rice jmjC domain-containing gene JMJ706 encodes H3K9 demethylase required for floral organ development (2008), Proc. Natl. Acad. Sci. USA, 105, 13679-13684.
[Yang 2010] Yang, J.; Jubb, A.M.; Pike, L.; Buffa, F.M.; Turley, H.; Baban, D.; Leek, R.; Gatter, K.C.; Ragoussis, J.; Harris, A.L. The histone demethylase JMJD2B is regulated by estrogen receptor alpha and hypoxia, and is a key mediator of estrogen induced growth (2010), Cancer Res., 70, 6456-6466.
[Strobl-Mazzulla 2010a] Strobl-Mazzulla, P.H.; Sauka-Spengler, T.; Bronner-Fraser, M. Histone demethylase JmjD2A regulates neural crest specification (2010), Dev. Cell, 19, 460-468.
[Bartova 2011] Bartova, E.; Stixova, L.; Galiova, G.; Harni?arova Horakova, A.; Legartova, S.; Kozubek, S. Mutant genetic background affects the functional rearrangement and kinetic properties of JMJD2b histone demethylase (2011), J. Mol. Biol., 405, 679-695.
[Toyokawa 2011] Toyokawa, G.; Cho, H.; Iwai, Y.; Yoshimatsu, M.; Takawa, M.; Hayami, S.; Maejima, K.; Shimizu, N.; Tanaka, H.; Tsunoda, T.; Field, H.; Kelly, J.; Neal, D.; Ponder, B.; Maehara, Y.; Nakamura, Y.; Hamamoto, R. The histone demethylase JMJD2B plays an essential role in human carcinogenesis through positive regulation of cyclin-dependent kinase 6 (2011), Cancer Prev. Res. (Phila), 4, 2051-2061.
[Hillringhaus 2011a] Hillringhaus, L.; Yue, W.W.; Rose, N.R.; Ng, S.S.; Gileadi, C.; Loenarz, C.; Bello, S.H.; Bray, J.E.; Schofield, C.J.; Oppermann, U. Structural and evolutionary basis for the dual substrate selectivity of human KDM4 histone demethylase family (2011), J. Biol. Chem., 286, 41616-41625.
[Ipenberg 2013] Ipenberg, I.; Guttmann-Raviv, N.; Khoury, H.P.; Kupershmit, I.; Ayoub, N. Heat shock protein 90 (Hsp90) selectively regulates the stability of KDM4B/JMJD2B histone demethylase (2013), J. Biol. Chem., 288, 14681-14687.
[Verrier 2011a] Verrier, L.; Escaffit, F.; Chailleux, C.; Trouche, D.; Vandromme, M. A new isoform of the histone demethylase JMJD2A/KDM4A is required for skeletal muscle differentiation (2011), PLoS Genet., 7, e1001390.
[Shi 2011] Shi, L.; Sun, L.; Li, Q.; Liang, J.; Yu, W.; Yi, X.; Yang, X.; Li, Y.; Han, X.; Zhang, Y.; Xuan, C.; Yao, Z.; Shang, Y. Histone demethylase JMJD2B coordinates H3K4/H3K9 methylation and promotes hormonally responsive breast carcinogenesis (2011), Proc. Natl. Acad. Sci. USA, 108, 7541-7546.
[Hancock 2017] Hancock, R.L.; Masson, N.; Dunne, K.; Flashman, E.; Kawamura, A. The activity of JmjC histone lysine demethylase KDM4A is highly sensitive to oxygen concentrations (2017), ACS Chem. Biol., 12, 1011-1019 .
[Morera 2016] Morera, L.; Roatsch, M.; Fuerst, M.C.; Hoffmann, I.; Senger, J.; Hau, M.; Franz, H.; Schuele, R.; Heinrich, M.R.; Jung, M. 4-biphenylalanine- and 3-phenyltyrosine-derived hydroxamic acids as inhibitors of the JumonjiC-domain-containing histone demethylase KDM4A (2016), ChemMedChem, 11, 2063-2083 .
[Pedersen 2016] Pedersen, M.T.; Kooistra, S.M.; Radzisheuskaya, A.; Laugesen, A.; Johansen, J.V.; Hayward, D.G.; Nilsson, J.; Agger, K.; Helin, K. Continual removal of H3K9 promoter methylation by Jmjd2 demethylases is vital for ESC self-renewal and early development (2016), EMBO J., 35, 1550-1564 .
[Liu 2015] Liu, Z.; Chen, X.; Zhou, S.; Liao, L.; Jiang, R.; Xu, J. The histone H3K9 demethylase Kdm3b is required for somatic growth and female reproductive function (2015), Int. J. Biol. Sci., 11, 494-507 .
[Bavetsias 2016] Bavetsias, V.; Lanigan, R.M.; Ruda, G.F.; Atrash, B.; McLaughlin, M.G.; Tumber, A.; Mok, N.Y.; Le Bihan, Y.V.; Dempster, S.; Boxall, K.J.; Jeganathan, F.; Hatch, S.B.; Savitsky, P.; Velupillai, S.; Krojer, T.; England, K.S.; Sejberg, J.; Thai, C.; Donovan, A.; Pal, A.; Scozzafava, G.; Bennett, J.M.; Kawamu, A. 8-Substituted pyrido[3,4-d]pyrimidin-4(3H)-one derivatives as potent, cell permeable, KDM4 (JMJD2) and KDM5 (JARID1) histone lysine demethylase inhibitors (2016), J. Med. Chem., 59, 1388-1409 .
[Gacek-Matthews 2015] Gacek-Matthews, A.; Noble, L.M.; Gruber, C.; Berger, H.; Sulyok, M.; Marcos, A.T.; Strauss, J.; Andrianopoulos, A. KdmA, a histone H3 demethylase with bipartite function, differentially regulates primary and secondary metabolism in Aspergillus nidulans (2015), Mol. Microbiol., 96, 839-860 .
[Zoabi 2014] Zoabi, M.; Nadar-Ponniah, P.T.; Khoury-Haddad, H.; Usaj, M.; Budowski-Tal, I.; Haran, T.; Henn, A.; Mandel-Gutfreund, Y.; Ayoub, N. RNA-dependent chromatin localization of KDM4D lysine demethylase promotes H3K9me3 demethylation (2014), Nucleic Acids Res., 42, 13026-13038 .
[Kupershmit 2014] Kupershmit, I.; Khoury-Haddad, H.; Awwad, S.W.; Guttmann-Raviv, N.; Ayoub, N. KDM4C (GASC1) lysine demethylase is associated with mitotic chromatin and regulates chromosome segregation during mitosis (2014), Nucleic Acids Res., 42, 6168-6182 .
[An 2017] An, J.; Xu, J.; Li, J.; Jia, S.; Li, X.; Lu, Y.; Yang, Y.; Lin, Z.; Xin, X.; Wu, M.; Zheng, Q.; Pu, H.; Gui, X.; Li, T.; Lu, D. HistoneH3 demethylase JMJD2A promotes growth of liver cancer cells through up-regulating miR372 (2017), Oncotarget, 8, 49093-49109 .
[Jang 2017] Jang, M.K.; Kim, J.H.; Jung, M.H. Histone H3K9 demethylase JMJD2B activates adipogenesis by regulating H3K9 methylation on PPARgamma and C/EBPalpha during adipogenesis (2017), PLoS ONE, 12, e0168185 .
[Ponnaluri 2009b] Ponnaluri, V.; Vavilala, D.; Putty, S.; Gutheil, W.; Mukherji, M. Identification of non-histone substrates for JMJD2A-C histone demethylases (2009), Biochem. Biophys. Res. Commun., 390, 280-284 .
[Li 2011] Li, W.; Zhao, L.; Zang, W.; Liu, Z.; Chen, L.; Liu, T.; Xu, D.; Jia, J. Histone demethylase JMJD2B is required for tumor cell proliferation and survival and is overexpressed in gastric cancer (2011), Biochem. Biophys. Res. Commun., 416, 372-378 .
[Marmorstein 2009b] Marmorstein, R.; Trievel, R.C. Histone modifying enzymes structures, mechanisms, and specificities (2009), Biochim. Biophys. Acta, 1789, 58-68 .
[Iwamori 2011] Iwamori, N.; Zhao, M.; Meistrich, M.L.; Matzuk, M.M. The testis-enriched histone demethylase, KDM4D, regulates methylation of histone H3 lysine 9 during spermatogenesis in the mouse but is dispensable for fertility (2011), Biol. Reprod., 84, 1225-1234 .
[Li 2009] Li, Q.; Ke, Q.; Costa, M. Alterations of histone modifications by cobalt compounds (2009), Carcinogenesis, 30, 1243-1251 .
[Black 2013] Black, J.C.; Manning, A.L.; Van Rechem, C.; Kim, J.; Ladd, B.; Cho, J.; Pineda, C.M.; Murphy, N.; Daniels, D.L.; Montagna, C.; Lewis, P.W.; Glass, K.; Allis, C.D.; Dyson, N.J.; Getz, G.; Whetstine, J.R. KDM4A lysine demethylase induces site-specific copy gain and rereplication of regions amplified in tumors (2013), Cell, 154, 541-555 .
[Strobl-Mazzulla 2010b] Strobl-Mazzulla, P.H.; Sauka-Spengler, T.; Bronner-Fraser, M. Histone demethylase JmjD2A regulates neural crest specification (2010), Dev. Cell, 19, 460-468 .
[Lorbeck 2009] Lorbeck, M.T.; Singh, N.; Zervos, A.; Dhatta, M.; Lapchenko, M.; Yang, C.; Elefant, F. The histone demethylase Dmel\Kdm4A controls genes required for life span and male-specific sex determination in Drosophila (2009), Gene, 450, 8-17 .
[Loh 2007] Loh, Y.; Zhang, W.; Chen, X.; George, J.; Ng, H. Jmjd1a and Jmjd2c histone H3 Lys 9 demethylases regulate self-renewal in embryonic stem cells (2007), Genes Dev., 21, 2545-2557 .
[Hillringhaus 2011b] Hillringhaus, L.; Yue, W.W.; Rose, N.R.; Ng, S.S.; Gileadi, C.; Loenarz, C.; Bello, S.H.; Bray, J.E.; Schofield, C.J.; Oppermann, U. Structural and evolutionary basis for the dual substrate selectivity of human KDM4 histone demethylase family (2011), J. Biol. Chem., 286, 41616-41625 .
[Tan 2011] Tan, M.K.; Lim, H.J.; Harper, J.W. SCF(FBXO22) regulates histone H3 lysine 9 and 36 methylation levels by targeting histone demethylase KDM4A for ubiquitin-mediated proteasomal degradation (2011), Mol. Cell. Biol., 31, 3687-3699 .
[Couture 2007] Couture, J.; Collazo, E.; Ortiz-Tello, P.A.; Brunzelle, J.S.; Trievel, R.C. Specificity and mechanism of JMJD2A, a trimethyllysine-specific histone demethylase (2007), Nat. Struct. Mol. Biol., 14, 689-695 .
[Klose 2006] Klose, R.J.; Yamane, K.; Bae, Y.; Zhang, D.; Erdjument-Bromage, H.; Tempst, P.; Wong, J.; Zhang, Y. The transcriptional repressor JHDM3A demethylates trimethyl histone H3 lysine 9 and lysine 36 (2006), Nature, 442, 312-316 .
[Ng 2007b] Ng, S.S.; Kavanagh, K.L.; McDonough, M.A.; Butler, D.; Pilka, E.S.; Lienard, B.M.; Bray, J.E.; Savitsky, P.; Gileadi, O.; von Delft, F.; Rose, N.R.; Offer, J.; Scheinost, J.C.; Borowski, T.; Sundstrom, M.; Schofield, C.J.; Oppermann, U. Crystal structures of histone demethylase JMJD2A reveal basis for substrate specificity (2007), Nature, 448, 87-91 .
[Das 2013] Das, N.D.; Choi, M.R.; Jung, K.H.; Park, J.H.; Lee, H.T.; Das, A.; Kim, S.H.; Chai, Y.G. Functional analysis of histone demethylase Jmjd2b on lipopolysaccharide-treated murine neural stem cells (NSCs) (2013), Neurotox. Res., 23, 154-165 .
[Lloret-Llinares 2008] Lloret-Llinares, M.; Carre, C.; Vaquero, A.; de Olano, N.; Azorin, F. Characterization of Drosophila melanogaster JmjC+N histone demethylases (2008), Nucleic Acids Res., 36, 2852-2863 .
[Verrier 2011b] Verrier, L.; Escaffit, F.; Chailleux, C.; Trouche, D.; Vandromme, M. A new isoform of the histone demethylase JMJD2A/KDM4A is required for skeletal muscle differentiation (2011), PLoS Genet., 7, e1001390 .
[Chen 2007] Chen, Z.; Zang, J.; Kappler, J.; Hong, X.; Crawford, F.; Wang, Q.; Lan, F.; Jiang, C.; Whetstine, J.; Dai, S.; Hansen, K.; Shi, Y.; Zhang, G. Structural basis of the recognition of a methylated histone tail by JMJD2A (2007), Proc. Natl. Acad. Sci. USA, 104, 10818-10823 .
[Jeong 2011] Jeong, Y.S.; Park, J.S.; Ko, Y.; Kang, Y.K. JHDM3A module as an effector molecule in guide-directed modification of target chromatin (2011), J. Biol. Chem., 286, 4461-4470 .
[Tsurumi 2013] Tsurumi, A.; Dutta, P.; Dutta, P.; Shang, R.; Yan, S.J.; Sheng, R.; Li, W.X. Drosophila Kdm4 demethylases in histone H3 lysine 9 demethylation and ecdysteroid signaling (2013), Sci. Rep., 3, 2894 .